oleandomycin activation/inactivation (MetaCyc pathway; reactions matched in BKMS-react)

-  (EC 2.4.1): UDP-alpha-D-glucose + oleandomycin = glucosyl-oleandomycin + UDP + H+
   note: natural substrates
   ids: MetaCyc RXN-12919
-  (EC 3.2.1): glucosyl-oleandomycin + H2O = oleandomycin + D-glucopyranose
   note: natural substrates
   ids: MetaCyc RXN-12920
- ABC-type xenobiotic transporter (EC 7.6.2.2) [Homo sapiens ABCA3, ABCB5, ABCG2, ABCB1, ABCC1, ABCC2, ABCC3, ABCC4, ABCC5, ABCC10, ABCC11, RALBP1; Mus musculus Abca3, Abcb5, Abcg2, Abcb1a, Abcb1b, Abcc1, Abcc2, Abcc3, Abcc4, Abcc5, Abcc10, Ralbp1; Escherichia coli K-12 mdlA, mdlB; Arabidopsis thaliana ABCC10, ABCC11, ABCC12, ABCC13, ABCC14, ABCC15, ABCC1, ABCC2, ABCC3, ABCC4, ABCC5, ABCC6]: ATP + glucosyl-oleandomycin + H2O = ADP + glucosyl-oleandomycin + phosphate + H+
   note: natural substrates
   ids: MetaCyc TRANS-RXN-220
Gene names in square brackets are Swiss-Prot proteins with that EC number.